Organism: Synechococcus sp. (strain CC9902)

Sub-pathway: L-arginine from L-ornithine and carbamoyl phosphate
Step 2 of 3: Argininosuccinate synthase, gene argG (Syncc9902_2308), UniProt Q3AVL9, EC 6.3.4.5
  L-citrulline + L-aspartate + ATP = 2-(N(omega)-L-arginino)succinate + AMP + diphosphate + H(+) [RHEA:10932]
  Location: Cytoplasm
  Evidence for the pathway: by sequence model
Step 3 of 3: Argininosuccinate lyase, gene argH (Syncc9902_0013), UniProt Q3B0Z0, EC 4.3.2.1
  2-(N(omega)-L-arginino)succinate = fumarate + L-arginine [RHEA:24020]
  Location: Cytoplasm
  Evidence for the pathway: by sequence model

Sub-pathway: N(2)-acetyl-L-ornithine from L-glutamate
Step 2 of 4: Acetylglutamate kinase, gene argB (Syncc9902_1674), UniProt Q3AWR0, EC 2.7.2.8
  N-acetyl-L-glutamate + ATP = N-acetyl-L-glutamyl 5-phosphate + ADP [RHEA:14629]
  Location: Cytoplasm
  Function: Catalyzes the ATP-dependent phosphorylation of N-acetyl-L-glutamate.
  Evidence for the pathway: by sequence model

Pathway: L-arginine biosynthesis (amino-acid biosynthesis) in Synechococcus sp. (strain CC9902).
